# L10_leader regulon

Organism: Bacillus clausii KSM-K16
Source: RegPrecise 3
Regulator type: RNA regulatory element
Size: 2 genes in 1 operons
Method: comparative genomics reconstruction; positions are relative to the first gene's start codon

Regulated operons:
Operon rplJ-rplL
  Element: GAAATAGAATAGTCA... at -175 (score 86)
  rplJ (ABC0139): 50S ribosomal protein L10
  rplL (ABC0140): LSU ribosomal protein L7/L12 (P1/P2)

Biological process: Ribosome biogenesis
Regulator family: RF00557
Regulog: L10_leader - Bacillales
